# (3,5-dihydroxyphenyl)acetyl-CoA 1,2-dioxygenase
EC 1.13.11.80
Class: Oxidoreductases > Acting on single donors with incorporation of molecular oxygen (oxygenases) > With incorporation of two atoms of oxygen
Systematic name: (3,5-dihydroxyphenyl)acetyl-CoA:oxygen oxidoreductase
Also called: DpgC

## Reaction
(3,5-dihydroxyphenyl)acetyl-CoA + O2 = 2-(3,5-dihydroxyphenyl)-2-oxoacetate + CoA

## Reactions in KEGG
3,5-Dihydroxyphenylacetyl-CoA + Oxygen <=> 3,5-Dihydroxyphenylglyoxylate + CoA (R06624)

## Substrates
3,5-dihydroxyphenylacetyl-CoA; O2

## Products
2-(3,5-dihydroxyphenyl)-2-oxoacetate; CoA

## Pathways
Biosynthesis of vancomycin group antibiotics (map01055)
Biosynthesis of secondary metabolites (map01110)

## Comment
The enzyme, characterized from bacteria Streptomyces toyocaensis and Amycolatopsis orientalis, is involved in the biosynthesis of (3,5-dihydroxyphenyl)glycine, a component of the glycopeptide antibiotic vancomycin.

## Orthologs
(3,5-dihydroxyphenyl)acetyl-CoA 1,2-dioxygenase (dpgC, K16427)

## History
EC 1.13.11.80 created 2015

## References
Chen H et al. Glycopeptide antibiotic biosynthesis: enzymatic assembly of the dedicated amino acid monomer (S)-3,5-dihydroxyphenylglycine. Proc Natl Acad Sci U S A 98:14901-6 (2001) PMID:11752437
Widboom PF et al. Structural basis for cofactor-independent dioxygenation in vancomycin biosynthesis. Nature 447:342-5 (2007) PMID:17507985
Fielding EN et al. Substrate recognition and catalysis by the cofactor-independent dioxygenase DpgC. Biochemistry 46:13994-4000 (2007) PMID:18004875
